Organism: Homo sapiens
Source: CORUM
Cell line: HeLa cells
Purification: affinity chromatography technology; molecular sieving
Reference: PMID 10943845

Subunits (10):
- SMARCB1 (SWI/SNF related BAF chromatin remodeling complex subunit B1): SWI/SNF-related matrix-associated actin-dependent regulator of chromatin subfamily B member 1
- SMARCA4 (SWI/SNF related BAF chromatin remodeling complex subunit ATPase 4): Transcription activator BRG1
- SMARCE1 (SWI/SNF related BAF chromatin remodeling complex subunit E1): SWI/SNF-related matrix-associated actin-dependent regulator of chromatin subfamily E member 1
- BRCA1 (BRCA1 DNA repair associated): Breast cancer type 1 susceptibility protein
- SMARCC2 (SWI/SNF related BAF chromatin remodeling complex subunit C2): SWI/SNF complex subunit SMARCC2
- ARID1A (AT-rich interaction domain 1A): AT-rich interactive domain-containing protein 1A
- SMARCC1 (SWI/SNF related BAF chromatin remodeling complex subunit C1): SWI/SNF complex subunit SMARCC1
- SMARCA2 (SWI/SNF related BAF chromatin remodeling complex subunit ATPase 2): Probable global transcription activator SNF2L2
- ACTL6A (actin like 6A): Actin-like protein 6A
- SMARCD2 (SWI/SNF related BAF chromatin remodeling complex subunit D2): SWI/SNF-related matrix-associated actin-dependent regulator of chromatin subfamily D member 2

Complex: SWI-SNF chromatin remodeling-related-BRCA1 complex
BRCA1 interacts directly with BRG1. Since the authors did not specify Actin-like protein 6, we used isoform ACTL6A.
Functions: nucleus; DNA topological change; regulation of DNA-templated transcription; chromosome organization
Disease: BRCA1 gene is involved in breast and ovarian cancers.
